Cytomegalovirus apoptosis inhibitor UL38
KEGG ortholog K22776
Symbol: UL38

[Pathways]
  Human cytomegalovirus infection (map05163)

[Networks]
  Human cytomegalovirus (HCMV) (nt06167)
  mTOR signaling (nt06522)
  HCMV UL38 to MTOR signaling pathway (N00388)

[Functional classification]
  KEGG Orthology (KO) > Brite Hierarchies > Viral protein families > Viral proteins
  Viral proteins > dsDNA viruses > Human cytomegalovirus (Human herpesvirus 5)

[References]
  Qian Z et al. The human cytomegalovirus protein pUL38 suppresses endoplasmic reticulum stress-mediated cell death independently of its ability to induce mTORC1 activation. J Virol 85:9103-13 (2011) doi:10.1128/JVI.00572-11
